Beclin 1 function in autophagy and the role of its post-translational modifications implicated in cancer
The Role of Beclin 1-Dependent Autophagy in Cancer. Silvia Vega-Rubín-de-Celis. Biology (Basel). 2020 Jan;9(1):4. PMC7168252, Figure 1

The Beclin 1 function in autophagy and the role of its post-translational modifications implicated in cancer. (A) A diagram of the macroautophagy pathway highlighting the complexes where Beclin 1 is involved in. (B) A schematic illustration of the Beclin 1 post-translational modifications implicated in cancer and its consequences in autophagy (C) inhibition or (D) induction.

Text mining of the figure suggests these Homo sapiens genes: ATG14, ATG101, ULK1, ATG13, UVRAG, EGFR, BCR
